# CMP-N-acetylneuraminate:beta-D-galactosyl-(1->4)-N-acetyl-beta-D-glucosamine alpha-(2->6)-N-acetylneuraminyltransferase
KEGG reaction R09298

Equation
CMP-N-acetylneuraminate + G13054 <=> CMP + G10982

Pathways
Other types of O-glycan biosynthesis (map00514)

Enzymes
2.4.99.2 Transferred to (EC 2.4.3.1)

Orthologs
beta-galactoside alpha-2,6-sialyltransferase (sialyltransferase 1) (ST6GAL1, K00778): human ST6GAL1
beta-galactoside alpha-2,6-sialyltransferase (sialyltransferase 2) (ST6GAL2, K00779): human ST6GAL2
